EC 2.3.1.141: galactosylacylglycerol O-acyltransferase (BRENDA)
Reaction: an acyl-[acyl-carrier protein] + a 2-acyl-3-O-(beta-D-galactosyl)-sn-glycerol = an [acyl-carrier protein] + a 1,2-diacyl-3-O-(beta-D-galactosyl)-sn-glycerol
Class: Transferases > Acyltransferases > Transferring groups other than aminoacyl groups
Synonyms: acyl-ACP:lyso-MGDG acyltransferase, acyl-acyl-carrier protein:lysomonogalactosyldiacylglycerol acyltransferase, acyltransferase, lysomonogalactosyldiacylglycerol
KEGG pathways: Glycerolipid metabolism

Protein in Trichormus variabilis: studied in [Chen 1988]
Substrates and products in Trichormus variabilis: acyl-[oleoyl-carrier protein] + sn-3-D-galactosyl-sn-2-acylglycerol -> oleoyl-carrier protein + D-galactosyldiacylglycerol [Chen 1988]; acyl-[palmitoyl-carrier protein] + sn-3-D-galactosyl-sn-2-acylglycerol -> palmitoyl-carrier protein + D-galactosyldiacylglycerol [Chen 1988]; stearoyl-[acyl-carrier protein] + 2-acyl-3-D-galactosyl-sn-glycerol -> acyl-carrier protein + 2-acyl-3-D-galactosyl-1-stearoyl-sn-glycerol [Chen 1988]
Inhibitors (-) in Trichormus variabilis: acyl-carrier protein [Chen 1988]; ATP (weak) [Chen 1988]; CoA (weak) [Chen 1988]
Localisation in Trichormus variabilis: membrane [Chen 1988]
pH optimum in Trichormus variabilis: 8 (assay at) [Chen 1988]
Temperature optimum in Trichormus variabilis: 30 °C (assay at) [Chen 1988]

References:
[Chen 1988] Chen, H.H.; Wickrema, A.; Jaworski, J.G. Acyl-acyl-carrier protein: lysomonogalactosyldiacylglycerol acyltransferase from the cyanobacterium Anabaena variabilis (1988), Biochim. Biophys. Acta, 963, 493-500.